Left side:
- 1,2-ditetradecanoyl-sn-glycero-3-phosphocholine [1,2-di-O-myristoyl-sn-glycero-3-phosphocholine]: CHEBI:45240; formula C36H72NO8P, charge 0; SMILES CCCCCCCCCCCCCC(=O)OC[C@H](COP(=O)([O-])OCC[N+](C)(C)C)OC(=O)CCCCCCCCCCCCC
- H2O [water]: CHEBI:15377; formula H2O, charge 0; SMILES O
Right side:
- 2-tetradecanoyl-sn-glycero-3-phosphocholine: CHEBI:131738; formula C22H46NO7P, charge 0; SMILES CCCCCCCCCCCCCC(=O)O[C@H](CO)COP(=O)([O-])OCC[N+](C)(C)C
- tetradecanoate: CHEBI:30807; formula C14H27O2, charge -1; SMILES CCCCCCCCCCCCCC(=O)[O-]
- H(+) [hydron]: CHEBI:15378; formula H, charge 1; SMILES [H+]
Reaction SMILES (left to right): CCCCCCCCCCCCCC(=O)OC[C@H](COP(=O)([O-])OCC[N+](C)(C)C)OC(=O)CCCCCCCCCCCCC.[H]O[H]>>CCCCCCCCCCCCCC(=O)O[C@H](CO)COP(=O)([O-])OCC[N+](C)(C)C.CCCCCCCCCCCCCC(=O)[O-].[H+]
Status: approved, chemically balanced.

Enzymes curated in Swiss-Prot (4 proteins, 4 organisms):
- Mus musculus (Mouse): Abhd3, Phospholipase ABHD3 (Q91ZH7; physiological direction left-to-right; experimental; PMID:21926997)
- Sus scrofa (Pig): PLA2G1B, Phospholipase A2, major isoenzyme (P00592; experimental; PMID:17603006)
- Bos taurus (Bovine): ABHD3, Phospholipase ABHD3 (Q0VC00; physiological direction left-to-right; by similarity)
- Homo sapiens (Human): ABHD3, Phospholipase ABHD3 (Q8WU67; physiological direction left-to-right; by similarity)

Literature: PMID:21926997

These participants make up RHEA:54404: 1,2-ditetradecanoyl-sn-glycero-3-phosphocholine + H2O = 2-tetradecanoyl-sn-glycero-3-phosphocholine + tetradecanoate + H(+)
